MFS transporter, ACS family, tartrate transporter
KEGG ortholog K13021
Symbol: ttuB

Functional classification:
KEGG Orthology (KO) > Brite Hierarchies > Protein families: signaling and cellular processes > Transporters
Transporters > Major facilitator superfamily (MFS) > Organic acid transporters > Anion:cation symporter (ACS) family

Cross-references:
COG: COG2271
TC: 2.A.1.14.3

References:
Salomone JY et al. Characterization and distribution of tartrate utilization genes in the grapevine pathogen Agrobacterium vitis. Mol Plant Microbe Interact 9:401-8 (1996) PMID:8672817
